Reaction catalysed:
- malonyl-[ACP] + dodecanoyl-CoA + H(+) = 3-oxotetradecanoyl-[ACP] + CO2 + CoA
Rhea reactions: dodecanoyl-CoA + malonyl-[ACP] + H(+) = 3-oxotetradecanoyl-[ACP] + CO2 + CoA (RHEA:43640)
Pathways recorded on its proteins:
- Lipid metabolism; fatty acid biosynthesis (10)
- Lipid metabolism; mycolic acid biosynthesis (10)

Swiss-Prot proteins (10 in 10 organisms):
- Mycobacterium avium (strain 104): fabH (A0QLF3)
- Mycobacterium bovis (strain ATCC BAA-935 / AF2122/97): fabH (P0A575)
- Mycobacterium bovis (strain BCG / Pasteur 1173P2): fabH (A1KG10)
- Mycobacterium bovis (strain BCG / Tokyo 172 / ATCC 35737 / TMC 1019): fabH (C1AKL3)
- Mycobacterium marinum (strain ATCC BAA-535 / M): fabH (B2HRM4)
- Mycobacterium tuberculosis (strain ATCC 25177 / H37Ra): fabH (A5TZR3)
- Mycobacterium tuberculosis (strain ATCC 25618 / H37Rv): fabH (P9WNG3)
- Mycobacterium tuberculosis (strain CDC 1551 / Oshkosh): fabH (P9WNG2)
- Mycobacterium ulcerans (strain Agy99): fabH (A0PLS8)
- Mycolicibacterium paratuberculosis (strain ATCC BAA-968 / K-10) (Mycobacterium paratuberculosis): fabH (Q73SP5)

This is EC 2.3.1.301, mycobacterial beta-ketoacyl-[acyl carrier protein] synthase III.
Other names: mycobacterial 3-oxoacyl-[acyl carrier protein] synthase III
Class: Transferases (EC 2.-.-.-) > Acyltransferases (EC 2.3.-.-) > Transferring groups other than amino-acyl groups (EC 2.3.1.-)
Comments:
- The enzyme, characterized from mycobacteria, provides a link between the type I and type II fatty acid synthase systems (FAS-I and FAS-II, respectively) found in these organisms.
- The enzyme acts on medium- and long-chain acyl-CoAs (C12-C16) produced by the FAS-I system, condensing them with malonyl-[acyl-carrier protein] (malonyl-AcpM) and forming starter molecules for the FAS-II system, which elongates them into meromycolic acids.
- The enzyme has no activity with short-chain acyl-CoAs (e.g. acetyl-CoA), which are used by EC 2.3.1.180, or branched-chain acyl-CoAs, which are used by EC 2.3.1.300.
